Reaction: biliverdin(2-) (CHEBI:57991) + 4 hydron (CHEBI:15378) + 2 tetra-mu3-sulfido-tetrairon(1+) (CHEBI:33723) => (3Z)-phycoerythrobilin(2-) (CHEBI:57438) + 2 tetra-mu3-sulfido-tetrairon(2+) (CHEBI:33722)

Catalytic residues:
- Asp206 (Asp206 in PDB 2vck chain A, CATH 3.40.1500.20): hydrogen bond acceptor, hydrogen bond donor, proton acceptor, proton donor
- Asp105 (Asp105 in PDB 2vck chain A, CATH 3.40.1500.20): hydrogen bond acceptor, hydrogen bond donor, proton acceptor, proton donor, steric role

Mechanism proposal 1 (rating 3 of 3): Spectroscopic studies have shown the ring to adopt a number of protonation states throughout the reaction [PMID:21050180]. The pyrrole ring amide functionality of the fourth ring undergoes tautomerisation. Simultaneously, reduced ferredoxin delivers one electron to the biliverdin ring while a solvent molecule donates a proton. This generates a neutral radical species. The single electron oxidised ferredoxin donates a second electron in conjunction with Asp105A donating a proton to the C15 position of biliverdin. Asp105A initiates tautomerisation in the intermediate. Asp105A is deprotonated in a stereospecific manner, completing the initial tautomerisation. The pyrrole ring now undergoes a spontaneous tautomerisation. A second ferredoxin donates an electron to the first pyrrole ring, initiating deprotonation of Asp206. Asp105 activates the radical intermediate towards tautomersiation. Asp105A acts as a stereospecific general acid at the C2 position of the radical intermediate. The final electron transfer occurs with concurrent deprotonation of a solvent molecule. Reprotonation of the two catalytic aspartate residues regenerates the active site.
Step 1. The pyrrole ring amide functionality of the fourth ring undergoes tautomerisation.
Step 2. Simultaneously, reduced ferredoxin delivers one electron to the biliverdin ring while a solvent molecule donates a proton. This generates a neutral radical species. The presence of a conserved region of positively charged residues on the protein surface binds the electron transfer protein ferredoxin. The ionisable carboxylate side chains on the biliverdin substrate are proposed to be involved in mediating electron transfer between the ferredoxin binding site and the internal lactam rings [PMID:19996315].
Step 3. The single electron oxidised ferredoxin donates a second electron in conjunction with Asp105A donating a proton to the C15 position of biliverdin.
Step 4. Asp105A initiates tautomerisation in the intermediate.
Step 5. Asp105A is deprotonated in a stereospecific manner, completing the initial tautomerisation. The catalytic aspartate residues are positioned as to act as stereospecific general bases towards the reaction intermediates [PMID:19887371, PMID:21050180].
Step 6. The pyrrole ring now undergoes a spontaneous tautomerisation.
Step 7. A second ferredoxin donates an electron to the first pyrrole ring, initiating deprotonation of Asp206.
Step 8. Asp105 activates the radical intermediate towards tautomersiation.
Step 9. Asp105A acts as a stereospecific general acid at the C2 position of the radical intermediate.
Step 10. The final electron transfer occurs with concurrent deprotonation of a solvent molecule.
Step 11. Reprotonation of the two catalytic aspartate residues regenerates the active site.
Chemical components: inferred reaction step, overall product formed, native state of enzyme regenerated, assisted tautomerisation (not keto-enol), tautomerisation (not keto-enol), electron transfer, assisted keto-enol tautomerisation, overall reactant used, intermediate formation, proton transfer
References: (PMID:19887371); (PMID:21050180); (PMID:18662988); (PMID:19996315)

The enzyme is phycoerythrobilin synthase (EC 1.3.7.6), M-CSA entry 306. Reference protein: pebS (Q58MU6) of Prochlorococcus phage P-SSM2.
Plays a role in phycoerythrobilin biosynthesis, the red pigment chromophore photosynthetically active biliproteins of a cyanophage infecting oceanic cyanobacteria of the Prochlorococcus genus. It uses a four electron reduction to carry out the reactions catalyses by EC 1.3.7.2 (15,16-dihydrobiliverdin:ferredoxin oxidoreductase) and EC 1.3.7.3 (phycoerythrobilin:ferredoxin oxidoreductase). 15,16-Dihydrobiliverdin is formed as a bound intermediate. Free 15,16-dihydrobiliverdin can also act as a substrate to form phycoerythrobilin.
